Cd36, CD36 molecule (thrombospondin receptor) (Rattus norvegicus)

Lipid-related gene in the LIPID MAPS Proteome Database (LMP012565). Gene ID 29184. UniProt Q6IMX5.

Synonyms: Fat;
Alternate names: platelet glycoprotein 4; GPIV; PAS-4; GPIIIB; PAS IV; glycoprotein IIIb; fatty acid translocase; platelet glycoprotein IV; adipocyte membrane protein; fatty acid transport protein; collagen type I receptor thrombospondin receptor; CD36 antigen (collagen type I receptor, thrombospondin receptor);
Map Location: 4q11
Summary: fatty acid translocase; involved in long-chain fatty acid (LCFA) transport; important in fatty acid metabolism and insulin function [RGD, Feb 2006]
KEGG pathways: Adipocytokine signaling pathway; AMPK signaling pathway; ECM-receptor interaction; Fat digestion and absorption; Hematopoietic cell lineage; Malaria; Phagosome; PPAR signaling pathway
Reactome pathways: Adaptive Immune System; Antigen processing-Cross presentation; Binding and Uptake of Ligands by Scavenger Receptors; Class I MHC mediated antigen processing & presentation; Cross-presentation of particulate exogenous antigens (phagosomes); Developmental Biology; Fatty acid, triacylglycerol, and ketone body metabolism; Hemostasis; Immune System; Innate Immune System; Metabolism; Metabolism of lipids and lipoproteins; Platelet activation, signaling and aggregation; Platelet degranulation; PPARA activates gene expression; Regulation of lipid metabolism by Peroxisome proliferator-activated receptor alpha (PPARalpha); Response to elevated platelet cytosolic Ca2+; Scavenging by Class B Receptors; Toll Like Receptor 2 (TLR2) Cascade; Toll-Like Receptors Cascades; Toll Like Receptor TLR6:TLR2 Cascade; Transcriptional regulation of white adipocyte differentiation
GO process: cell adhesion (IEA)
GO component: integral component of membrane (IEA)
Domains: Adhesion molecule CD36; CD36 antigen